# Carboxypeptidase E (gene CPE, UniProt P04836, BMDBP00552)

Organism: Bos taurus
Type: enzyme
EC: 3.4.17.10
General function: Amino acid transport and metabolism
Specific function: Removes residual C-terminal Arg or Lys remaining after initial endoprotease cleavage during prohormone processing.

## Associated metabolites
L-Lysine; L-Arginine; Zinc